# References for The MscS/DUF475 (DUF475) Family (TC 9.B.179)

Yari, S., P. Afrough, F. Yari, M. Ghazanfari Jajin, A. Fateh, and A. Hadizadeh Tasbiti. (2023). A potent subset of Mycobacterium tuberculosis glycoproteins as relevant candidates for vaccine and therapeutic target. Sci Rep 13: 22194.